Caption: ORE1 and NAP, acting downstream of EIN2 and EIN3, are the two major NAC transcription factors responsible for promoting Chl degradation and leaf senescence by up-regulating the expression of NYE1/2 as well as other SAGs. EIN3 is also involved in a feed-forward regulation by directly suppressing the expression of miR164, which targets ORE1 at the post-transcriptional level [, , –]. In this study, it is revealed that, during leaf senescence, REF6 directly facilitates the activation of the whole pathway by reducing the H3K27me3 level at EIN2, ORE1, and NAP [] as well as AtNAC3, NTL9, LOX1, PAD4 and PPDK [–].
Paper: The H3K27me3 demethylase REF6 promotes leaf senescence through directly activating major senescence regulatory and functional genes in Arabidopsis. Xiaolei Wang, et al. PLoS Genet. 2019 Apr;15(4):e1008068. PMC6457497, F8
Pathway figure: The H3K27me3 demethylase REF6 promotes leaf senescence through directly activating major senescence regulatory and functional genes in Arabidopsis
